Folic Acid Antagonists
Rattus norvegicus, Comparative Toxicogenomics Database, MeSH D005493

Interactions in context:
- GSTA3 protein results in decreased susceptibility to Folic Acid Antagonists (PMID 12872145)
